# Lesinurad and allopurinol
KEGG drug D11175
Also called: Duzallo (TN)

Properties:
Component: Lesinurad, Allopurinol

Efficacy:
Gout suppressant

Classification:
Anatomical Therapeutic Chemical (ATC) classification > M MUSCULO-SKELETAL SYSTEM > M04 ANTIGOUT PREPARATIONS > M04A ANTIGOUT PREPARATIONS > M04AA Preparations inhibiting uric acid production > M04AA51 Allopurinol, combinations
New drug approvals in Europe [br08329.html] > European public assessment reports (EPAR) authorised medicine
New drug approvals in the USA, Europe and Japan [br08328.html] > Approval dates by FDA, EMA and PMDA

Comment:
ATC code: M04AA51

Cross-references:
PubChem: 376219099
